# SSX6P
Organism: Homo sapiens
Identifier: Q7RTT6
Protein name: Putative protein SSX6

Regulation collected from pathway and interaction resources:
E2F4 (Transcription factor E2F4) regulates transcription of SSX6P [HTRIdb; PMID 17531812]

Intercellular roles and location: intracellular